Reaction: N-(hexadecanoyl)-sphing-4-enine [side 1] = N-(hexadecanoyl)-sphing-4-enine [side 2]
Mass and charge balanced. Transport between compartments.
Compounds:
- N-(hexadecanoyl)-sphing-4-enine (MNXM1092732; biggM:crm_pf_18_1_16_0)

The same reaction in each source database:
- BiGG: N-(hexadecanoyl)-sphing-4-enine [cytosol] = N-(hexadecanoyl)-sphing-4-enine [Golgi]

Names: Ceramide transport protein(plasmodium)

Source identifiers: BiGG CERpfT1gt_18_1_16_0
MetaNetX MNXR155214
